A lipid-related gene of Mus musculus (LIPID MAPS Proteome Database).

Function: May be involved in the intracellular transport of sterols or other lipids. May bind cholesterol or other sterols.
Similarity: Contains 1 START domain. {ECO:0000255 PROSITE- ProRule:PRU00197}.
Tissue Specificity: Expressed in most tissues, with highest levels in liver and in kidney.
Reactome pathways: Metabolism; Metabolism of lipids and lipoproteins; Metabolism of steroid hormones and vitamin D; Pregnenolone biosynthesis
GO function: cholesterol binding (ISA)
GO process: lipid transport (IEA)
Domains: START-like domain; START_lipid-bd_dom; Steroidogenic acute regulatory protein-like

Name of this entry: Stard5, StAR-related lipid transfer (START) domain containing 5 (Mus musculus).